DNA damage repair (DDR) factors regulate cccDNA formation, expression, and degradation
Hepatitis B Virus and DNA Damage Response: Interactions and Consequences for the Infection. Andoni Gómez-Moreno, et al. Viruses. 2017 Oct;9(10):304. PMC5691655, F1

DNA damage repair (DDR) factors regulate cccDNA formation, expression, and degradation. Two pathways for cccDNA formation have been proposed: the first pathway (A) is based on the transformation of dslDNA derived from DHBV replication into cccDNA by the classical non-homologous end joining pathway (cNHEJ); the second pathway (B) is based on the transformation of human HBV rcDNA, derived from incoming virions or intracellular recycling pathway, into cccDNA and involves several enzymatic activities. (1) Viral polymerase release from minus strand might be mediated by cellular TDP2 protein. (2 and 3) Removal of redundancy terminal region and degradation of RNA oligomer could be mediated by cellular exo- and/or endonucleases. (4) Completion of the plus strand involves the activity of cellular DNA polymerases i.e., POLκ, POLλ, and POLη. (5) Ligation of plus and minus strands is carried out by cellular ligases. Once formed, cccDNA is assembled into a minichromosome and it functions as the transcriptional template to generate all viral mRNAs. Cellular factors can regulate cccDNA homeostasis by silencing its expression (i.e., Smc5/6) or inducing its degradation (i.e., APOBEC proteins). Note that: minus and plus strand DNAs are shown in blue and red, respectively; capped RNA oligomer is depicted in green; and viral polymerase (P) is represented as a yellow circle in the rcDNA. Question marks indicate conflicting results published in the literature. Dashed arrows shown in the first pathway (A) indicated that there is no evidence that this pathway occurs in human HBV cccDNA formation.

Candidate Homo sapiens genes, from OCR of the figure and alias matching: SMC6, SMC5, TDP2, POLK, POLH
